Curated chemical-gene interactions, Comparative Toxicogenomics Database
Organism: Rattus norvegicus

The compound results in increased activity of protein:
- Cyp1a1, Cyp1a2 (PMID 2315923)

The compound results in increased expression of protein:
- Cyp1a1, Cyp1a2 (PMID 2315923)

Compound: 3,4,3',4'-tetrachloroazobenzene (MeSH C013279)
